Formaldehyde (part 3 of 3)
Homo sapiens, Comparative Toxicogenomics Database, MeSH D005557

- AG 1879 inhibits the reaction [Formaldehyde results in increased phosphorylation of MAPK1 protein] (PMID 23219522)
- Formaldehyde results in increased phosphorylation of and results in increased activity of MAPK1 protein (PMID 16352387)
- Ruthenium Red inhibits the reaction [Formaldehyde results in increased phosphorylation of MAPK1 protein] (PMID 23219522)
- silmitasertib affects the reaction [Formaldehyde affects the phosphorylation of MAPK1 protein] (PMID 36534342)
- U 0126 inhibits the reaction [Formaldehyde results in increased phosphorylation of MAPK1 protein] (PMID 22138297)
- Formaldehyde affects the reaction [SET protein alternative form binds to MAPK14 protein modified form] (PMID 36534342)
- SET protein alternative form affects the reaction [Formaldehyde results in increased phosphorylation of MAPK14 protein] (PMID 36534342)
- 2-(2-amino-3-methoxyphenyl)-4H-1-benzopyran-4-one inhibits the reaction [Formaldehyde results in increased phosphorylation of MAPK3 protein] (PMID 22138297)
- AG 1879 inhibits the reaction [Formaldehyde results in increased phosphorylation of MAPK3 protein] (PMID 23219522)
- Formaldehyde results in increased phosphorylation of and results in increased activity of MAPK3 protein (PMID 16352387)
- Ruthenium Red inhibits the reaction [Formaldehyde results in increased phosphorylation of MAPK3 protein] (PMID 23219522)
- silmitasertib affects the reaction [Formaldehyde affects the phosphorylation of MAPK3 protein] (PMID 36534342)
- U 0126 inhibits the reaction [Formaldehyde results in increased phosphorylation of MAPK3 protein] (PMID 22138297)
- Formaldehyde affects the reaction [MAPT protein binds to MAPT protein] (PMID 17637844)
- Formaldehyde promotes the reaction [MAPT protein binds to MAPT protein] (PMID 17241479)
- Cystathionine inhibits the reaction [Formaldehyde results in increased expression of MMP1 protein] (PMID 27664576)
- Cysteine inhibits the reaction [Formaldehyde results in increased expression of MMP1 protein] (PMID 27664576)
- Formaldehyde inhibits the reaction [oxalylglycine results in increased expression of NDRG1 mRNA] (PMID 35504338)
- boric acid affects the reaction [Formaldehyde results in increased expression of NFKB1 mRNA] (PMID 31823256)
- Formaldehyde inhibits the reaction [oxalylglycine results in increased expression of PFKFB3 mRNA] (PMID 35504338)
- SB 203580 inhibits the reaction [Formaldehyde results in decreased expression of PRDX2 protein] (PMID 20347000)
- Acetylcysteine inhibits the reaction [[Formaldehyde co-treated with eugenol, zinc oxide dental cavity lining] results in increased expression of PTGS2 mRNA] (PMID 15934011)
- [Formaldehyde co-treated with eugenol, zinc oxide dental cavity lining] results in increased expression of PTGS2 mRNA (PMID 15934011)
- Formaldehyde results in increased phosphorylation of and results in decreased expression of PXN protein (PMID 26400731)
- Formaldehyde results in increased phosphorylation of and results in increased activity of PXN protein (PMID 16352387)
- Curcumin inhibits the reaction [Formaldehyde results in increased expression of RELA protein] (PMID 23059809)
- berzosertib affects the reaction [Formaldehyde affects the localization of SET protein alternative form] (PMID 36534342)
- Formaldehyde affects the reaction [SET protein alternative form binds to XPO1 protein] (PMID 36534342)
- leptomycin B affects the reaction [Formaldehyde affects the localization of SET protein alternative form] (PMID 36534342)
- Staurosporine affects the reaction [Formaldehyde affects the localization of SET protein alternative form] (PMID 36534342)
- Deferoxamine inhibits the reaction [myricetin inhibits the reaction [Formaldehyde results in increased expression of SLC2A1 mRNA]] (PMID 36116563)
- Deferoxamine inhibits the reaction [myricetin inhibits the reaction [Formaldehyde results in increased expression of SLC2A1 protein]] (PMID 36116563)
- myricetin inhibits the reaction [Formaldehyde results in increased expression of SLC2A1 mRNA] (PMID 36116563)
- myricetin inhibits the reaction [Formaldehyde results in increased expression of SLC2A1 protein] (PMID 36116563)
- boric acid inhibits the reaction [Formaldehyde results in increased expression of TNF mRNA] (PMID 31823256)
- Formaldehyde inhibits the reaction [lipopolysaccharide, E coli O55-B5 results in increased secretion of TNF protein] (PMID 36416909)
- XRCC1 gene polymorphism affects the susceptibility to Formaldehyde (PMID 17290738)

Effects on cell and tissue processes:
- [Formaldehyde co-treated with 2-(4-morpholinyl)-8-phenyl-4H-1-benzopyran-4-one] results in increased apoptotic process, in Bronchi, Epithelial Cells, Cell Line (PMID 30600586)
- Formaldehyde results in increased apoptotic process, in Lung, Epithelial Cells, Cell Line, Tumor (PMID 24140967)
- Formaldehyde results in increased apoptotic process, in Bronchi, Epithelial Cells, Cell Line (PMID 30600586)
- [Formaldehyde results in increased apoptotic process] which results in decreased expression of DDAH1 protein, in Lung, Epithelial Cells, Cell Line, Tumor (PMID 24140967)
- HSPA1A protein inhibits the reaction [[Formaldehyde co-treated with 2-(4-morpholinyl)-8-phenyl-4H-1-benzopyran-4-one] results in increased apoptotic process], in Bronchi, Epithelial Cells, Cell Line (PMID 30600586)
- HSPA1A protein inhibits the reaction [Formaldehyde results in increased apoptotic process], in Bronchi, Epithelial Cells, Cell Line (PMID 30600586)
- [leptomycin B co-treated with Formaldehyde] results in increased apoptotic process, in Breast, Cell Line, Tumor (PMID 36534342)
- [silmitasertib co-treated with Formaldehyde] results in increased apoptotic process, in Breast, Cell Line, Tumor (PMID 36534342)
- Formaldehyde affects B cell activation, in Blood, B-Lymphocytes (PMID 25157974)
- Formaldehyde results in increased cell migration, in Endometrium, Cell Line, Tumor (PMID 30236600)
- Formaldehyde affects cell population proliferation, in Endometrium, Cell Line, Tumor (PMID 30236600)
- Formaldehyde results in decreased cell population proliferation, in Lymphocytes, Cell Line (PMID 25821186)
- boric acid inhibits the reaction [Formaldehyde results in decreased cellular metabolic process], in A549 Cells (PMID 31823256)
- Formaldehyde affects cellular metabolic process, in Breast, Cell Line, Tumor (PMID 36534342)
- Formaldehyde results in decreased cellular metabolic process, in A549 Cells (PMID 31823256)
- leptomycin B affects the reaction [Formaldehyde affects cellular metabolic process], in Breast, Cell Line, Tumor (PMID 36534342)
- silmitasertib affects the reaction [Formaldehyde affects cellular metabolic process], in Breast, Cell Line, Tumor (PMID 36534342)
- Deferoxamine inhibits the reaction [myricetin inhibits the reaction [Formaldehyde results in decreased cellular respiration]], in A549 Cells, Mitochondria (PMID 36116563)
- Deferoxamine inhibits the reaction [myricetin inhibits the reaction [Formaldehyde results in decreased cellular respiration]], in Ovary, Cell Line, Tumor, Mitochondria (PMID 36116563)
- Deferoxamine inhibits the reaction [myricetin inhibits the reaction [[Formaldehyde results in decreased cellular respiration] which results in increased abundance of Lactic Acid]], in A549 Cells, Mitochondria (PMID 36116563)
- Deferoxamine inhibits the reaction [myricetin inhibits the reaction [[Formaldehyde results in decreased cellular respiration] which results in increased abundance of Lactic Acid]], in Ovary, Cell Line, Tumor, Mitochondria (PMID 36116563)
- Deferoxamine inhibits the reaction [myricetin inhibits the reaction [[Formaldehyde results in decreased cellular respiration] which results in increased abundance of Pyruvaldehyde]], in A549 Cells, Mitochondria (PMID 36116563)
- Deferoxamine inhibits the reaction [myricetin inhibits the reaction [[Formaldehyde results in decreased cellular respiration] which results in increased abundance of Pyruvaldehyde]], in Ovary, Cell Line, Tumor, Mitochondria (PMID 36116563)
- Formaldehyde results in decreased cellular respiration, in A549 Cells, Mitochondria (PMID 36116563)
- Formaldehyde results in decreased cellular respiration, in Ovary, Cell Line, Tumor, Mitochondria (PMID 36116563)
- [Formaldehyde results in decreased cellular respiration] which results in increased abundance of Lactic Acid, in A549 Cells, Mitochondria (PMID 36116563)
- [Formaldehyde results in decreased cellular respiration] which results in increased abundance of Lactic Acid, in Ovary, Cell Line, Tumor, Mitochondria (PMID 36116563)
- [Formaldehyde results in decreased cellular respiration] which results in increased abundance of Pyruvaldehyde, in A549 Cells, Mitochondria (PMID 36116563)
- [Formaldehyde results in decreased cellular respiration] which results in increased abundance of Pyruvaldehyde, in Ovary, Cell Line, Tumor, Mitochondria (PMID 36116563)
- myricetin inhibits the reaction [Formaldehyde results in decreased cellular respiration], in A549 Cells, Mitochondria (PMID 36116563)
- myricetin inhibits the reaction [Formaldehyde results in decreased cellular respiration], in Ovary, Cell Line, Tumor, Mitochondria (PMID 36116563)
- myricetin inhibits the reaction [[Formaldehyde results in decreased cellular respiration] which results in increased abundance of Lactic Acid], in A549 Cells, Mitochondria (PMID 36116563)
- myricetin inhibits the reaction [[Formaldehyde results in decreased cellular respiration] which results in increased abundance of Lactic Acid], in Ovary, Cell Line, Tumor, Mitochondria (PMID 36116563)
- myricetin inhibits the reaction [[Formaldehyde results in decreased cellular respiration] which results in increased abundance of Pyruvaldehyde], in A549 Cells, Mitochondria (PMID 36116563)
- myricetin inhibits the reaction [[Formaldehyde results in decreased cellular respiration] which results in increased abundance of Pyruvaldehyde], in Ovary, Cell Line, Tumor, Mitochondria (PMID 36116563)
- Curcumin inhibits the reaction [Formaldehyde results in increased cellular response to DNA damage stimulus], in A549 Cells (PMID 23059809)
- Formaldehyde results in increased cellular response to DNA damage stimulus, in A549 Cells (PMID 23059809)
- Formaldehyde affects DNA repair, in Spleen, Leukocytes, Cell Line (PMID 23649840)
- Formaldehyde affects establishment of protein localization to chromatin, in Breast, Cell Line, Tumor (PMID 36534342)
- [Formaldehyde affects establishment of protein localization to chromatin] which binds to SET protein alternative form, in Breast, Cell Line, Tumor (PMID 36534342)
- boric acid inhibits the reaction [[Formaldehyde affects glutathione metabolic process] which results in decreased abundance of Glutathione], in A549 Cells (PMID 31823256)
- Formaldehyde affects glutathione metabolic process, in A549 Cells (PMID 31823256)
- [Formaldehyde affects glutathione metabolic process] which results in decreased abundance of Glutathione, in A549 Cells (PMID 31823256)
- Curcumin inhibits the reaction [Formaldehyde results in decreased glutathione peroxidase activity], in A549 Cells (PMID 23059809)
- Formaldehyde results in decreased glutathione peroxidase activity, in A549 Cells (PMID 23059809)
- benzyloxycarbonylleucyl-leucyl-leucine aldehyde inhibits the reaction [Formaldehyde results in decreased histone H3 acetylation], in Lung, Cell Line, Cytosol (PMID 28937961)
- Formaldehyde results in decreased histone H3 acetylation, in Lung, Cell Line, Chromatin (PMID 28937961)
- Formaldehyde results in decreased histone H3 acetylation, in Lung, Cell Line, Cytosol (PMID 28937961)
- Formaldehyde results in increased histone H3 acetylation, in Lung, Cell Line, Cell Nucleus (PMID 28937961)
- Formaldehyde results in decreased histone H3-K14 acetylation, in Lung, Cell Line, Cytosol (PMID 28937961)
- Formaldehyde results in decreased histone H3-K9 acetylation, in Lung, Cell Line, Cytosol (PMID 28937961)
- Formaldehyde results in decreased histone H4-K12 acetylation, in Lung, Cell Line, Cytosol (PMID 28937961)
- Formaldehyde results in decreased histone H4-K12 acetylation, in Lung, Cell Line, Chromatin (PMID 28937961)
- Formaldehyde results in decreased histone H4-K12 acetylation, in Bone and Bones, Cell Line, Tumor, Cytosol (PMID 28937961)
- Formaldehyde results in decreased histone H4-K12 acetylation, in Nose, Cell Line, Tumor, Cytosol (PMID 28937961)
- Formaldehyde results in increased histone H4-K12 acetylation, in Lung, Cell Line, Cell Nucleus (PMID 28937961)
- Formaldehyde affects immunoglobulin production involved in immunoglobulin-mediated immune response, in Blood (PMID 1683282)
- [Formaldehyde results in increased interleukin-10 production] which results in increased expression of IL10 protein, in Serum (PMID 25157974)
- [Formaldehyde results in increased interleukin-4 production] which results in increased expression of IL4 protein, in Serum (PMID 25157974)
- [Formaldehyde results in decreased interleukin-8 production] which results in decreased expression of CXCL8 protein, in Serum (PMID 25157974)
- boric acid inhibits the reaction [[Formaldehyde affects lipid catabolic process] which results in increased abundance of Malondialdehyde], in A549 Cells (PMID 31823256)
- Curcumin inhibits the reaction [Formaldehyde results in increased lipid catabolic process], in A549 Cells (PMID 23059809)
- Formaldehyde affects lipid catabolic process, in A549 Cells (PMID 31823256)
- [Formaldehyde affects lipid catabolic process] which results in increased abundance of Malondialdehyde, in A549 Cells (PMID 31823256)
- Formaldehyde results in increased lipid catabolic process, in A549 Cells (PMID 23059809)
- Formaldehyde affects natural killer cell activation, in Blood, Killer Cells, Natural (PMID 25157974)
- Formaldehyde affects negative regulation of cell population proliferation, in Spleen, Leukocytes, Cell Line (PMID 23649840)
- Formaldehyde affects nitric oxide metabolic process, in A549 Cells (PMID 31823256)
- [Formaldehyde affects nitric oxide metabolic process] which results in increased abundance of Nitric Oxide, in A549 Cells (PMID 31823256)
- [Formaldehyde co-treated with boric acid] affects nitric oxide metabolic process, in A549 Cells (PMID 31823256)
- [[Formaldehyde co-treated with boric acid] affects nitric oxide metabolic process] which results in increased abundance of Nitric Oxide, in A549 Cells (PMID 31823256)
- Formaldehyde results in decreased nucleosome organization, in Lung, Cell Line, Chromatin (PMID 28937961)
- alpha-naphthoflavone inhibits the reaction [[NADP results in increased oxidative demethylation] which results in increased chemical synthesis of Formaldehyde], in Liver, Microsomes (PMID 8498088)
- aminobenzothiazole compound inhibits the reaction [[NADP results in increased oxidative demethylation] which results in increased chemical synthesis of Formaldehyde], in Liver, Microsomes (PMID 8498088)
- Carbon Monoxide inhibits the reaction [[NADP results in increased oxidative demethylation] which results in increased chemical synthesis of Formaldehyde], in Liver, Microsomes (PMID 8498088)
- Metyrapone inhibits the reaction [[NADP results in increased oxidative demethylation] which results in increased chemical synthesis of Formaldehyde], in Liver, Microsomes (PMID 8498088)
- [NADP results in increased oxidative demethylation] which results in increased chemical synthesis of Formaldehyde, in Liver, Microsomes (PMID 8498088)
- Piperonyl Butoxide inhibits the reaction [[NADP results in increased oxidative demethylation] which results in increased chemical synthesis of Formaldehyde], in Liver, Microsomes (PMID 8498088)
- Propyl Gallate inhibits the reaction [[NADP results in increased oxidative demethylation] which results in increased chemical synthesis of Formaldehyde], in Liver, Microsomes (PMID 8498088)
- Formaldehyde affects positive regulation of cell death, in Spleen, Leukocytes, Cell Line (PMID 23649840)
- Formaldehyde results in increased positive regulation of cell death, in Conjunctiva, Cell Line (PMID 29860525)
- Formaldehyde results in increased positive regulation of centrosome duplication, in Lymphocytes, Cell Line (PMID 25821186)
- Formaldehyde results in increased positive regulation of cytokine production involved in inflammatory response, in Conjunctiva, Cell Line (PMID 29860525)
- Cystathionine inhibits the reaction [Formaldehyde results in increased positive regulation of prostaglandin biosynthetic process], in Foreskin, Keratinocytes, Cells, Cultured (PMID 27664576)
- Cystathionine inhibits the reaction [[Formaldehyde results in increased positive regulation of prostaglandin biosynthetic process] which results in increased abundance of Dinoprostone], in Foreskin, Keratinocytes, Cells, Cultured (PMID 27664576)
- Cysteine inhibits the reaction [Formaldehyde results in increased positive regulation of prostaglandin biosynthetic process], in Foreskin, Keratinocytes, Cells, Cultured (PMID 27664576)
- Cysteine inhibits the reaction [[Formaldehyde results in increased positive regulation of prostaglandin biosynthetic process] which results in increased abundance of Dinoprostone], in Foreskin, Keratinocytes, Cells, Cultured (PMID 27664576)
- Formaldehyde results in increased positive regulation of prostaglandin biosynthetic process, in Foreskin, Keratinocytes, Cells, Cultured (PMID 27664576)
- [Formaldehyde results in increased positive regulation of prostaglandin biosynthetic process] which results in increased abundance of Dinoprostone, in Foreskin, Keratinocytes, Cells, Cultured (PMID 27664576)
- [benzyloxycarbonylleucyl-leucyl-leucine aldehyde co-treated with Formaldehyde] results in increased proteasome binding, in Lung, Cell Line, Tumor (PMID 35504338)
- [[benzyloxycarbonylleucyl-leucyl-leucine aldehyde co-treated with Formaldehyde] results in increased proteasome binding] which binds to HIF1A protein modified form, in Lung, Cell Line, Tumor (PMID 35504338)
- [RA190 co-treated with Formaldehyde] results in increased proteasome binding, in Lung, Cell Line, Tumor (PMID 35504338)
- [[RA190 co-treated with Formaldehyde] results in increased proteasome binding] which binds to HIF1A protein modified form, in Lung, Cell Line, Tumor (PMID 35504338)
- berzosertib affects the reaction [[Formaldehyde affects protein import into nucleus] which affects the import of SET protein alternative form], in Breast, Cell Line, Tumor (PMID 36534342)
- Formaldehyde affects protein import into nucleus, in Breast, Cell Line, Tumor (PMID 36534342)
- Formaldehyde affects protein import into nucleus, in HeLa Cells (PMID 36534342)
- [Formaldehyde affects protein import into nucleus] which affects the import of SET protein alternative form, in Breast, Cell Line, Tumor (PMID 36534342)
- [Formaldehyde affects protein import into nucleus] which affects the import of SET protein alternative form, in HeLa Cells (PMID 36534342)
- [Formaldehyde affects protein import into nucleus] which results in increased import of and affects the phosphorylation of CSNK2A1 protein, in Breast, Cell Line, Tumor (PMID 36534342)
- [Formaldehyde affects protein import into nucleus] which results in increased import of MAPK11 protein, in Breast, Cell Line, Tumor (PMID 36534342)
- [Formaldehyde affects protein import into nucleus] which results in increased import of MAPK14 protein, in Breast, Cell Line, Tumor (PMID 36534342)
- Staurosporine affects the reaction [[Formaldehyde affects protein import into nucleus] which affects the import of SET protein alternative form], in Breast, Cell Line, Tumor (PMID 36534342)
- Formaldehyde affects protein poly-ADP-ribosylation, in HeLa Cells (PMID 22479348)
- N-(oxo-5,6-dihydrophenanthridin-2-yl)-N,N-dimethylacetamide hydrochloride inhibits the reaction [Formaldehyde affects protein poly-ADP-ribosylation], in HeLa Cells (PMID 22479348)
- Formaldehyde results in increased reactive oxygen species biosynthetic process, in Endometrium, Cell Line, Tumor (PMID 30236600)
- Formaldehyde results in increased response to endoplasmic reticulum stress, in Lung, Epithelial Cells, Cell Line, Tumor (PMID 24140967)
- Curcumin inhibits the reaction [Formaldehyde results in decreased superoxide dismutase activity], in A549 Cells (PMID 23059809)
- Formaldehyde results in decreased superoxide dismutase activity, in A549 Cells (PMID 23059809, 31823256)
- Formaldehyde affects T cell differentiation, in T-Lymphocyte Subsets (PMID 1683282)
- [Formaldehyde results in decreased type II interferon production] which results in decreased expression of IFNG protein, in Serum (PMID 25157974)
